Reaction: H2O + S-o-Nitrophenyl-L-cysteine <-> Pyruvate + NH4+ + o-Nitrobenzenethiol (SABIO-RK)

Proteus vulgaris: tryptophanase (EC 4.1.99.1), tnaA (P28796). Source: Role of aspartate-133 and histidine-458 in the mechanism of tryptophan indole-lyase from Proteus vulgaris (PMID 14503866).
  S-o-Nitrophenyl-L-cysteine + H2O => NH4+ + Pyruvate + o-Nitrobenzenethiol; rate law Michaelis-Menten; recombinant; pH 8, 30 °C; kcat/Km(S-o-Nitrophenyl-L-cysteine) 1.85e+05 M^-1 s^-1, Km(S-o-Nitrophenyl-L-cysteine) 0.00018 M, kcat 33.35 s^-1
  S-o-Nitrophenyl-L-cysteine + H2O => Pyruvate + o-Nitrobenzenethiol + NH4+
  H2O + S-o-Nitrophenyl-L-cysteine => o-Nitrobenzenethiol + Pyruvate + NH4+
  S-o-Nitrophenyl-L-cysteine + H2O => o-Nitrobenzenethiol + NH4+ + Pyruvate; inhibited by L-Alanine; rate law Competitive inhibition; recombinant; pH 7.8, 30 °C; kcat 33.35 s^-1, Ki(L-Alanine) 0.02819 ± 0.00249 M, Km(S-o-Nitrophenyl-L-cysteine) 0.00018 M
  H2O + S-o-Nitrophenyl-L-cysteine => o-Nitrobenzenethiol + NH4+ + Pyruvate; inhibited by Oxindolyl-L-alanine; rate law Competitive inhibition; recombinant; pH 7.8, 30 °C; kcat 33.35 s^-1, Ki(Oxindolyl-L-alanine) 3e-05 ± 3e-06 M, Km(S-o-Nitrophenyl-L-cysteine) 0.00018 M
  S-o-Nitrophenyl-L-cysteine + H2O => NH4+ + Pyruvate + o-Nitrobenzenethiol; inhibited by L-Phenylalanine; rate law Competitive inhibition; recombinant; pH 7.8, 30 °C; kcat 33.35 s^-1, Ki(L-Phenylalanine) 0.00917 ± 0.0009 M, Km(S-o-Nitrophenyl-L-cysteine) 0.00018 M
  S-o-Nitrophenyl-L-cysteine + H2O => o-Nitrobenzenethiol + NH4+ + Pyruvate; inhibited by beta-Phenyl-DL-serine; rate law Competitive inhibition; recombinant; pH 7.8, 30 °C; kcat 33.35 s^-1, Km(S-o-Nitrophenyl-L-cysteine) 0.00018 M, Ki(beta-Phenyl-DL-serine) 0.00976 ± 0.00092 M
  H2O + S-o-Nitrophenyl-L-cysteine => NH4+ + o-Nitrobenzenethiol + Pyruvate; inhibited by L-Methionine; rate law Competitive inhibition; recombinant; pH 7.8, 30 °C; Ki(L-Methionine) 0.00765 ± 0.00071 M, Km(S-o-Nitrophenyl-L-cysteine) 0.00018 M, kcat 33.35 s^-1
  H2O + S-o-Nitrophenyl-L-cysteine => Pyruvate + o-Nitrobenzenethiol + NH4+; inhibited by L-Methionine
  S-o-Nitrophenyl-L-cysteine + H2O => NH4+ + o-Nitrobenzenethiol + Pyruvate; inhibited by beta-Phenyl-DL-serine
  H2O + S-o-Nitrophenyl-L-cysteine => Pyruvate + o-Nitrobenzenethiol + NH4+; inhibited by L-Phenylalanine
  H2O + S-o-Nitrophenyl-L-cysteine => Pyruvate + o-Nitrobenzenethiol + NH4+; inhibited by Oxindolyl-L-alanine
  H2O + S-o-Nitrophenyl-L-cysteine => NH4+ + Pyruvate + o-Nitrobenzenethiol; inhibited by L-Alanine
Proteus vulgaris: tryptophanase (EC 4.1.99.1), tnaA (P28796). Source: Tryptophanase from Proteus vulgaris: the conformational rearrangement in the active site, induced by the mutation of Tyrosine 72 to phenylalanine, and its mechanistic consequences (PMID 16455316).
  H2O + S-o-Nitrophenyl-L-cysteine => NH4+ + o-Nitrobenzenethiol + Pyruvate
  values for mutant Y72F, pH 7.8, 30.0 °C: Km(S-o-Nitrophenyl-L-cysteine) 0.00018 M, kcat(S-o-Nitrophenyl-L-cysteine) 0.423 s^-1, kcat/Km(S-o-Nitrophenyl-L-cysteine) 2320 M^-1 s^-1